PGA4: pathway-derived functional interactions
Reactome functional interaction network. Organism: Homo sapiens.

- PGA4 acts on [catalysis] SFTPB, SFTPC.